D-glucarate degradation II (MetaCyc pathway)

4 reactions in ModelSEED biochemistry, ordered through shared intermediates.

1. D-Glucarate <=> H2O + 5-Dehydro-4-deoxy-D-glucarate
  D-Glucarate hydro-lyase, rxn01989; EC 4.2.1.40
2. H+ + 5-Dehydro-4-deoxy-D-glucarate => H2O + CO2 + 2,5-Dioxopentanoate
  5-Dehydro-4-deoxy-D-glucarate hydro-lyase (decarboxylating), rxn01634; EC 4.2.1.41; dG'0 -12.3 +/- 1.3 kcal/mol (Group contribution)
3. H2O + NADP + 2,5-Dioxopentanoate => NADPH + 2-Oxoglutarate + 2 H+
  2,5-dioxopentanoate:NADP+ 5-oxidoreductase, rxn00196; EC 1.2.1.26, 1.2.1.3; dG'0 -9.2 +/- 0.6 kcal/mol (eQuilibrator)
4. H2O => Glucarate
  unnamed reaction, rxn43403; EC 4.2.1.40

Classes: D-Glucarate Degradation; Sugar Acid Degradation; Sugar Derivative Degradation; Carboxylate Degradation; Secondary Metabolite Degradation; Degradation/Utilization/Assimilation

Contained in: superpathway of microbial D-galacturonate and D-glucuronate degradation